Enzyme class EC 1.5.8.-: Oxidoreductases > Acting on the CH-NH group of donors > With a flavin as acceptor

Members:

- EC 1.5.8.1: dimethylamine dehydrogenase. dimethylamine + oxidized [electron-transfer flavoprotein] + H2O + H(+) = methylamine + reduced [electron-transfer flavoprotein] + formaldehyde
- EC 1.5.8.2: trimethylamine dehydrogenase. trimethylamine + oxidized [electron-transfer flavoprotein] + H2O + H(+) = dimethylamine + reduced [electron-transfer flavoprotein] + formaldehyde
- EC 1.5.8.3: sarcosine dehydrogenase. (6S)-5,6,7,8-tetrahydrofolyl-(gamma-L-Glu)(n) + sarcosine + oxidized [electron-transfer flavoprotein] + H(+) = (6R)-5,10-methylenetetrahydrofolyl-(gamma-L-Glu)(n) + reduced [electron-transfer flavoprotein] + glycine
- EC 1.5.8.4: dimethylglycine dehydrogenase. (6S)-5,6,7,8-tetrahydrofolyl-(gamma-L-Glu)(n) + N,N-dimethylglycine + oxidized [electron-transfer flavoprotein] + H(+) = (6R)-5,10-methylenetetrahydrofolyl-(gamma-L-Glu)(n) + sarcosine + reduced [electron-transfer flavoprotein]
